desferrioxamine E biosynthesis

6 reactions in ModelSEED biochemistry, ordered through shared intermediates.

1. L-lysine carboxy-lyase (cadaverine-forming) (rxn00322): L-Lysine + H+ => CO2 + Cadaverine. EC 4.1.1.18
2. RXN-10995.c (rxn21294): O2 + H+ + Cadaverine => H2O + 1-amino-5-hydroxyaminopentane
3. RXN-10996.c (rxn21295): Succinyl-CoA + 1-amino-5-hydroxyaminopentane <=> CoA + 3-[(5-aminopentyl)hydroxycarbamoyl] propanoate
4. RXN-10997.c (rxn21296): ATP + 3 3-[(5-aminopentyl)hydroxycarbamoyl] propanoate <=> H2O + PPi + AMP + H+ + deferrioxamine G
5. RXN-10998.c (rxn21297): ATP + deferrioxamine G => PPi + AMP + H+ + deferrioxamine E. EC 6.3.3.-
6. unnamed reaction (rxn46965): O2 + Cadaverine + Donor-H2 <=> H2O + H+ + Acceptor + 1-amino-5-hydroxyaminopentane

Classes: Siderophore Biosynthesis; Secondary Metabolite Biosynthesis

Contains: L-lysine degradation I